Organism: Homo sapiens

Regulation collected from pathway and interaction resources:
Signalling regulators without a cited paper, each inhibits [this gene product]: HHATL [KEGG]
AR (Androgen receptor) regulates transcription of [this gene product] [HTRIdb; PMID 20610535]
SOX2 (Transcription factor SOX-2) induces transcription of [this gene product] [ExTRI, IntAct, NTNU.Curated, PAZAR, DoRothEA confidence A; PMID 24525231]
TP53 (Cellular tumor antigen p53) regulates transcription of [this gene product] [PAZAR, ReMap, DoRothEA confidence B; PMID 21394211]

Intercellular roles and location: intracellular, peripheral, transmembrane
NetPath pathways: Hedgehog
SignaLink pathways: Hedgehog

Target: HHAT
Identifier: Q5VTY9
Protein name: Protein-cysteine N-palmitoyltransferase HHAT